# Naphthyl-2-methyl-succinyl-CoA <=> Naphthyl-2-methylene-succinyl-CoA + 2 H+
KEGG reaction R06905

Equation
Naphthyl-2-methyl-succinyl-CoA <=> Naphthyl-2-methylene-succinyl-CoA + 2 H+

Compounds
H+ (C00080, H)
Naphthyl-2-methyl-succinyl-CoA (C14116, C36H48N7O19P3S)
Naphthyl-2-methylene-succinyl-CoA (C14117, C36H46N7O19P3S)

Substrate-product pairs
Naphthyl-2-methyl-succinyl-CoA / Naphthyl-2-methylene-succinyl-CoA (RC02037)

Pathways
Naphthalene degradation (map00626)
Microbial metabolism in diverse environments (map01120)
Degradation of aromatic compounds (map01220)

Enzymes
(EC 1.3.99.-)

Orthologs
naphthyl-2-methylsuccinyl-CoA dehydrogenase (bnsG, K15571)

Comment
naphthyl-2-methyl-succinyl-CoA dehydrogenase
